# HOOK2
Organism: Homo sapiens

Complexes listed under this subunit:
1. HT_DM_Cluster264: HOOK3, HOOK2, AKTIP, HOOK1 [Compleat; PMID 22036573]
2. HOOK2-KCL3-LRGUK1-RIMBP3 complex: KLC3, HOOK2, LRGUK, RIMBP3 [CORUM; PMID 28003339]
3. FHF complex: HOOK3, FHIP1B, HOOK2, AKTIP, HOOK1 [CORUM, Compleat, ComplexPortal; PMID 32073997, 34882091, 14755292, 18799622]
4. FTS-Hook-FHIP cargo adaptor complex, FHIP2A-HOOK2 variant: FHIP2A, HOOK2, AKTIP [ComplexPortal; PMID 32073997, 34882091, 14755292]